A mathematical model


Rules and equations
- d(Vs)/dt = (-(I_Ls + I_Na + I_K) - I_sd / p + Is / p) / C_h
- d(Vd)/dt = (-(I_Ld + I_Ca + I_KAHP + I_KCa) + I_sd / (1 - p) + Id / (1 - p)) / C_h
- d(h)/dt = alphah - h * (alphah + betah)
- d(n)/dt = alphan - n * (alphan + betan)
- d(s)/dt = alphas - s * (alphas + betas)
- d(q)/dt = (qinf - q) / tauq
- d(c)/dt = (cinf - c) / tauc
- alpham = 0.32 * (-46.9 - Vs) / (exp((-46.9 - Vs) / 4) - 1)
- betam = 0.28 * (Vs + 19.9) / (exp((Vs + 19.9) / 5) - 1)
- m_inf = alpham / (alpham + betam)
- alphah = 0.128 * exp((-43 - Vs) / 18)
- betah = 4 / (1 + exp((-20 - Vs) / 5))
- alphan = 0.016 * (-24.9 - Vs) / (exp((-24.9 - Vs) / 5) - 1)
- betan = 0.25 * exp(-1 - 0.025 * Vs)
- alphas = 1.6 / (exp((-0.072) * (Vd - 5)) + 1)
- betas = 0.02 * (Vd + 8.9) / (exp((Vd + 8.9) / 5) - 1)
- qinf = 0.7894 * exp(0.0002726 * Ca) - 0.7292 * exp((-0.01672) * Ca)
- tauq = 657.9 * exp((-0.02023) * Ca) + 301.8 * exp((-0.002381) * Ca)
- cinf = (1 / (1 + exp((-10.1 - Vd) / 0.1016)))^0.00925
- tauc = 3.627 * exp(0.03704 * Vd)
- I_Ls = gL * (Vs - VL)
- I_Na = gNa_h * m_inf^2 * h * (Vs - VNa_h)
- I_K = gK_h * n * (Vs - VK_h)
- I_sd = gsd * (Vs - Vd)
- I_Ld = gL * (Vd - VL)
- I_Ca = gCa_h * s^2 * (Vd - VCa_h)
- I_KAHP = gKAHP_h * q * (Vd - VK_h)
- I_KCa = gKCa_h * c * (1.073 * sin(0.003453 * Ca + 0.08095) + 0.08408 * sin(0.01634 * Ca - 2.34) + 0.01811 * sin(0.0348 * Ca - 0.9918)) * (Vd - VK_h)

Functions
- max(x, y) = {x if x > y; otherwise y}
- min(x, y) = {x if x < y; otherwise y}
- heav(x) = {0 if x < 0; 0.5 if x = 0; 1 if x > 0}

Parameters
Ca = 0.0001; Is = 0.3; Id = 0; gCa_h = 10; gKCa_h = 15; p = 0.5; C_h = 3; gL = 0.1; VL = -60; gNa_h = 30; VNa_h = 60; gK_h = 15
VK_h = -75; VCa_h = 80; gKAHP_h = 0.8; gsd = 2.1; tau_AMPA = 2; gAMPA_PP_h; VAMPA = 0; tau_GABA_IP = 7; gGABA_IP_h = 1e-06; VGABA = -75; Vs = -62.8922; Vd = -62.9825
h = 0.998063; n = 0.00068604; s = 0.010867; q = 0.0811213; c = 0.00809387

Initial assignments
- gAMPA_PP_h = 

This is CA3_cell_fastslow_Ca.ode (SBML model, repository matthiaskoenig/sbmlutils).



XPP model
This model was converted from XPP ode format to SBML using sbmlutils-0.1.5a6.
#CA3_cell_fastslow_Ca.ode #Atherton et al., 2016
# # #Declare parameters param Ca=0.0001 param Is=0.3, Id=0.0, gCa_h=10.0, gKCa_h=15 param p=0.5, C_h=3, gL=0.1 param VL=-60, gNa_h=30, VNa_h=60 param gK_h=15, VK_h=-75 param VCa_h=80, gKAHP_h=0.8, gsd=2.1 param tau_AMPA=2 param gAMPA_PP_h=1e-0.6, VAMPA=0, tau_GABA_IP=7 param gGABA_IP_h=1e-06, VGABA=-75
# # Define some functions alpham=0.32*(-46.9-Vs)/(exp((-46.9-Vs)/4)-1) betam=0.28*(Vs+19.9)/(exp((Vs+19.9)/5)-1) m_inf=alpham/(alpham + betam) alphah=0.128*exp((-43-Vs)/18) betah=4./(1+exp((-20-Vs)/5)) alphan=0.016*(-24.9-Vs)/(exp((-24.9-Vs)/5)-1) betan=0.25*exp(-1-0.025*Vs) alphas=1.6 / (exp(-0.072*(Vd-5))+1) betas=0.02*(Vd+8.9)/(exp((Vd+8.9)/5)-1) qinf=(0.7894*exp(0.0002726*Ca))-(0.7292*exp(-0.01672*Ca)) tauq=(657.9*exp(-0.02023*Ca))+(301.8*exp(-0.002381*Ca)) cinf=(1.0/(1.0+exp((-10.1-Vd)/0.1016)))^0.00925 tauc=3.627*exp(0.03704*Vd)
# # Define the fixed variables I_Ls=gL*(Vs-VL) I_Na=gNa_h*(m_inf^2)*h*(Vs-VNa_h) I_K=gK_h*n*(Vs-VK_h) I_sd=gsd*(Vs-Vd) I_Ld=gL*(Vd-VL) I_Ca=gCa_h*(s^2)*(Vd-VCa_h) I_KAHP=gKAHP_h*q*(Vd-VK_h) I_KCa=gKCa_h*c*(1.073*sin(0.003453*Ca+0.08095) + 0.08408*sin(0.01634*Ca-2.34) + 0.01811*sin(0.0348*Ca-0.9918))*(Vd-VK_h)
# Define the right-hand sides Vs'=(-(I_Ls + I_Na + I_K) - I_sd/p + Is/p)/C_h Vd'=(-( I_Ld + I_Ca + I_KAHP + I_KCa ) + I_sd/(1-p) + Id/(1-p))/C_h #Ca'=(-0.13*I_Ca - 0.075*Ca) h'=(alphah - h*(alphah + betah)) n'=(alphan - n*(alphan + betan)) s'=(alphas - s*(alphas + betas)) q'=(qinf-q)/tauq c'=(cinf-c)/tauc
# Initial conditions init Vs= -62.89223689 init Vd= -62.98248752 #init Ca=0.21664282 init h=0.99806345 init n=0.00068604 init s=0.01086703 init q=0.0811213 init c=0.00809387
#init sAMPA_PP=0 #init sGABA_IP=0
# @ meth=cvode, toler=1.0e-10, atoler=1.0e-10, dt=0.05, total=10000 @ maxstore=10000000, bounds=10000000, noutput=10 @ xp=t, yp=vs, xlo=0, xhi=10000, ylo=-120, yhi=40
@ ntst=100.,nmax=2000000.,npr=2000000.,dsmin=0.00001,dsmax=0.5,ds=0.1,parmin=-500,parmax=500. @ epsl=1e-08, epsu=1e-08, epss=1e-06, normmax=1000000 @ autoxmin=-100.,autoxmax=500,autoymin=-120.,autoymax=40.
done
This file has been produced by sbmlutils.
Copyright © 2017 Matthias Koenig
Redistribution and use of any part of this model, with or without modification, are permitted provided that the following conditions are met:
Redistributions of this SBML file must retain the above copyright notice, this list of conditions and the following disclaimer.
Redistributions in a different form must reproduce the above copyright notice, this list of conditions and the following disclaimer in the documentation and/or other materials provided with the distribution.